EC 3.6.1.27, undecaprenyl-diphosphatase (SABIO-RK enzyme)
Other names: undecaprenyl-diphosphate phosphohydrolase; C55-isoprenyl diphosphatase; C55-isoprenyl pyrophosphatase; isoprenyl pyrophosphatase
Class: Hydrolases > Acting on acid anhydrides > In phosphorous-containing anhydrides

Reactions measured:
- H2O + Undecaprenyl diphosphate <-> Phosphate + Undecaprenyl phosphate